Pathway figure: Hydrogen gas post-conditioning attenuates early neuronal pyroptosis in a rat model of subarachnoid hemorrhage through the mitoKATP signaling pathway
Paper: Hydrogen gas post-conditioning attenuates early neuronal pyroptosis in a rat model of subarachnoid hemorrhage through the mitoKATP signaling pathway. Chuan-Suo Zhang, et al. Exp Ther Med. 2021 Aug;22(2):836. PMC8200808, F8
Automatic matches of the figure's words to Homo sapiens gene names (unchecked): GAST, GALNS, PAGR1, MAPK3, MAPK1, IL1B, IL18, CRK, MAPK14, AIMP2, GRAP2, AHSA1, POLDIP2, MAPK11, MAPK12, MAPK13, MAPK8, MAPK9, MAPK10

Caption: Proposed model from the present study. A proposed schematic summarizing the observations following hydrogen gas post-conditioning and subsequent neuroprotection against SAH. SAH increased neuronal pyroptosis, which hydrogen gas post-conditioning not only significantly attenuated, but also improved neurological dysfunction further downstream. This may be associated with increased ERK1/2 phosphorylation and phosphor-decreased p38 MAPK activation by opening mitoKATP. 5-HD, an inhibitor of mitoKATP, could partially reverse these neuroprotective effects. DAMP, damage associated molecular patterns; mitoKATP, mitochondrial ATP-sensitive K+ channels.
